HrcA regulon
Bifidobacterium breve DSM 20213, RegPrecise 3

Biological process: Heat shock response
Effector: Heat shock
Regulator family: HrcA
Regulator locus tag: BIFBRE_01333
Regulog: HrcA - Bifidobacteriaceae
Regulator type: Transcription factor
Regulation mode: repressor
Size: 4 genes in 3 operons
Method: comparative genomics reconstruction; positions are relative to the first gene's start codon

Regulated operons:
- groL. Sites: TTGGCACTCGGCAAGGGCGAGTGCTAA at -146 (score 7); TTAGCACTCGGAGATCGAGAGTGATAA at -111 (score 7). Genes: groL (BIFBRE_00532): Heat shock protein 60 family chaperone GroEL.
- groS. Site: TTAGCACTCGAGTTGGCAGAGTGCTAA at -138 (score 7.4). Genes: groS (BIFBRE_00229): Heat shock protein 60 family co-chaperone GroES.
- hrcA-dnaJ. Site: TTAGCACTCGAAACCAATGAGTGCTAA at -95 (score 6.7). Genes: hrcA (BIFBRE_01333): Heat-inducible transcription repressor HrcA; dnaJ (BIFBRE_01334): Chaperone protein DnaJ.
